ModelSEED biochemistry: EC 1.6.1

7 reactions.

NAD + NADPH <=> NADH + NADP
  NADPH:NAD+ oxidoreductase, rxn00083; EC 1.6.1.1, 1.6.1.2, 1.6.1.3; dG'0 0.0 +/- 0.1 kcal/mol (eQuilibrator); KEGG R00112; MetaCyc 1.6.1.2-RXN, PYRNUTRANSHYDROGEN-RXN; BiGG NADTRHD, TEST_NADTRHD, THD1, THD5; Rhea 11692, 11693, 11694, 11695; also called H+-Thase; NAD transhydrogenase; NAD(P) transhydrogenase; NAD(P) transhydrogenase (AB-specific)
NADH [inside] + NADP [inside] + 2 H+ [outside] <=> NAD [inside] + NADPH [inside] + 2 H+ [inside]
  NAD(P) transhydrogenase (periplasm), rxn09295; EC 1.6.1.1; dG'0 -0.0 +/- 0.1 kcal/mol (eQuilibrator); BiGG THD2, THD2pp; also called NAD(P) transhydrogenase; nad(p)(+) transhydrogenase (ab-specific)
NADH [inside] + NADP [inside] + 2 H+ [outside] <=> NAD [inside] + NADPH [inside] + 2 H+ [inside]
  NAD(P) transhydrogenase, rxn10125; EC 1.6.1.1; dG'0 -0.0 +/- 0.1 kcal/mol (eQuilibrator); BiGG THD2, THD2pp; also called nad(p)(+) transhydrogenase (ab-specific); obsolete duplicate of rxn09295
NAD + NADPH <=> NADH + NADP
  Pyridine nucleotide transhydrogenase, rxn27488; EC 1.6.1.1, 1.6.1.2, 1.6.1.3; dG'0 0.0 +/- 0.1 kcal/mol (eQuilibrator); KEGG R00112; MetaCyc 1.6.1.2-RXN, PYRNUTRANSHYDROGEN-RXN; BiGG NADTRHD, TEST_NADTRHD, THD1, THD5; Rhea 11692, 11693, 11694, 11695; also called H+-Thase; NAD transhydrogenase; NAD(P) transhydrogenase; NAD(P) transhydrogenase (AB-specific); obsolete duplicate of rxn00083, rxn32580
NAD + NADPH <=> NADH + NADP
  NAD(P)(+) transhydrogenase (B-specific), rxn32580; EC 1.6.1.1, 1.6.1.2, 1.6.1.3; dG'0 0.0 +/- 0.1 kcal/mol (eQuilibrator); KEGG R00112; MetaCyc 1.6.1.2-RXN, PYRNUTRANSHYDROGEN-RXN; BiGG NADTRHD, TEST_NADTRHD, THD1, THD5; Rhea 11692, 11693, 11694, 11695; also called H+-Thase; NAD transhydrogenase; NAD(P) transhydrogenase; NAD(P) transhydrogenase (AB-specific); obsolete duplicate of rxn00083, rxn27488
NADH [inside] + NADP [inside] + H+ [outside] <=> NAD [inside] + NADPH [inside] + H+ [inside]
  TRANS-RXN0-277.cp, rxn27378; EC 1.6.1.2, 7.1.1.1; dG'0 -0.0 +/- 0.1 kcal/mol (eQuilibrator); MetaCyc TRANS-RXN0-277; Rhea 47992, 47993, 47994, 47995
NADH + 2 NADP + H+ + 2 Reduced-ferredoxins <=> NAD + 2 NADPH + 2 Oxidized-ferredoxins
  unnamed reaction, rxn45586; EC 1.6.1.4; MetaCyc RXN-16837